2‐Ketoglutarate ethylene production
Revisiting the methionine salvage pathway and its paralogues. Agnieszka Sekowska, et al. Microb Biotechnol. 2019 Jan;12(1):77-97. PMC6302742, F3

2‐Ketoglutarate ethylene production. Two parallel oxygen‐dependent reactions occur, catalysed by the EFE enzyme. In ethylene synthesis, arginine acts as a cofactor of the reaction. A parasitic reaction (dotted arrows) destroys it with the formation of guanidine and l‐delta‐pyrroline‐5‐carboxylate.

Candidate Homo sapiens genes, from OCR of the figure and alias matching: FEV
